PRKAA2 (Homo sapiens): relations recorded in HumanCyc
The pairs below are inferred automatically from reactions and complexes. Any citations are for those, not for the pair itself.

PRKAA2 catalyses a step that follows the step catalysed by OGA [PMID 11788610].